SynGO synapse annotation of Slc6a7
GO-CAM causal activity model. Organism: Rattus norvegicus.
Rationale: The proline transporter (PROT) is an integral membrane protein expressed in a subset of excitatory (glutamatergic, asymmetric) synapses in different brain regions. Pre- and postembedding immuno-EM reveals a localization of PROT predominately to synaptic vesicles in a subset of glutamatergic terminals, but also to the plasma membrane (Fig. 5B). Antibodies: Polyclonal rabbit antibody A2 was produced and affinity-purified by Research Genetics (Huntsville, AL) against residues 2-18 from the predicted N terminus of rat PROT (KKLQEAHLRKPVTPDLL). The affinity-purified polyclonal anti- body directed against the C terminus of rat PROT, antibody C597, has been described previously (Velaz-Faircloth et al., 1995). Both antibodies were tested for its specificity by biochemistry using stably PROT expressing HEK cells and transiently expressing HeLa cells (Fig.1). C597 antibody, preabsorbed with the C-terminal antigenic peptide, did not produce any immunoreactivity by immunohistochemistry (Fig.2D).. Experimental description: For electron microscopy, four adult (250-350 gm) male Sprague Daw- ley rats (Hilltop Lab) were anesthetized... Subcellular fractionation: Rat brain synaptic vesicles were purified from isolated nerve terminals...
Gene products: Slc6a7

Annotated activities:
1. activity of Slc6a7 [electron microscopy, immunodetection assay, wide-field fluorescence microscopy: PMID 9870934]
   occurs in: presynaptic membrane (part of glutamatergic synapse (part of striatum)) [PMID 9870934]
2. activity of Slc6a7 [electron microscopy, immunodetection assay, wide-field fluorescence microscopy: PMID 9870934]
   occurs in: presynaptic membrane (part of Schaffer collateral - CA1 synapse) [PMID 9870934]
3. activity of Slc6a7 [electron microscopy, immunodetection assay, wide-field fluorescence microscopy: PMID 9870934]
   occurs in: presynaptic membrane (part of brain) [PMID 9870934]